Target: fms related receptor tyrosine kinase 4
Class: catalytic receptor
Family: Type IV RTKs: VEGF (vascular endothelial growth factor) receptor family
Genes: human FLT4; mouse Flt4; rat Flt4

Ligands:
Endogenous: VEGFC [VEGFC] (non-selective; human)
Endogenous: VEGFD [VEGFD] (non-selective; human)
Endogenous: VEGFE [PDGFC] (non-selective; human)
Approved drug: catequentinib (inhibitor, inhibition, non-selective; pIC50 9.0; human)
Approved drug: fruquintinib (inhibitor, inhibition, selective; pIC50 9.3; human; PMID 25482937)
Approved drug: lenvatinib (inhibitor, inhibition; pIC50 8.3; human; PMID 23098265)
Approved drug: nintedanib (inhibitor, inhibition; pIC50 7.9; human; PMID 18559524)
Approved drug: pazopanib (inhibitor, inhibition, family selective; pIC50 7.3; human; PMID 18620382)
Approved drug: sorafenib (inhibitor, inhibition; pIC50 7.7; mouse; PMID 15466206)
Approved drug: sunitinib (inhibitor, inhibition; pIC50 8.1; human; PMID 20570526)
Approved drug: tivozanib (inhibitor, inhibition; pIC50 9.6; human; PMID 23098265)
CHMFL-KIT-64 (inhibitor, inhibition; pIC50 6.9; human; PMID 31250638)
MK-2461 (inhibitor, inhibition; pIC50 7.1; human; PMID 20145145)
RIPK1 inhibitor 22b (inhibitor, inhibition; pIC50 7.7; human; PMID 30480444)
VEGF receptor tyrosine kinase inhibitor III (inhibitor, inhibition; pIC50 6.9; human; PMID 18077363)
cediranib (inhibitor, inhibition; pIC50 8.5; human; PMID 15899831)
compound 25c [PMID: 36649216] (inhibitor, inhibition; pIC50 6.4; human; PMID 36649216)
compound 38k [PMID: 34351741] (inhibitor, inhibition; pIC50 7.0; human; PMID 34351741)
compound 8h [PMID: 22765894] (inhibitor, inhibition; pIC50 8.5; human; PMID 22765894)
compound 8i [PMID: 22765894] (inhibitor, inhibition; pIC50 8.5; human; PMID 21613405)
dovitinib (inhibitor, inhibition; pIC50 8.1-8.5; human; PMID 19113866, 15598814)
foretinib (inhibitor, inhibition; pIC50 8.6; human; PMID 23098265)
ibcasertib (inhibitor, inhibition; pIC50 8.1; human; PMID 28004478)
ilorasertib (inhibitor, inhibition; pIC50 7.4; human; PMID 22935731)
linifanib (inhibitor, inhibition, non-selective; pIC50 6.7; human; PMID 16648571)
motesanib (inhibitor, inhibition; pIC50 8.2; human; PMID 23098265)
onatasertib (inhibitor, inhibition; pIC50 6.2; human; PMID 26083478)
pexmetinib (inhibitor, inhibition; pIC50 7.4; human; PMID 27287719)
sitravatinib (inhibitor, inhibition, non-selective; pIC50 8.7; human; PMID 26675259)
tafetinib (inhibitor, inhibition, non-selective; pIC50 7.9; human; PMID 21638122)
tesevatinib (inhibitor, inhibition; pIC50 8.1; human; PMID 17575237)
vatalanib (inhibitor, inhibition; pIC50 6.7; human; PMID 12477352)